Trk system potassium uptake protein trkH (trkH, PA3210)

Organism: Pseudomonas aeruginosa PAO1
Location: Cell inner membrane; Multi-pass membrane protein
General function: Involved in cation transmembrane transporter activity
Specific function: Low-affinity potassium transport system. Interacts with trk system potassium uptake protein trkA and requires trkE for transport activity

Metabolites
Hydrogen ion; Potassium

Gene Ontology
Component: cell part; integral to membrane; intrinsic to membrane; membrane part
Function: cation transmembrane transporter activity; ion transmembrane transporter activity; substrate-specific transmembrane transporter activity; transmembrane transporter activity; transporter activity
Process: cation transport; establishment of localization; ion transport; transmembrane transport; transport